Enzyme: meromycolic acid 3-oxoacyl-(acyl carrier protein) synthase II
EC 2.3.1.294
Class: Transferases > Acyltransferases > Transferring groups other than aminoacyl groups
Systematic name: ultra-long-chain di-unsaturated fattyl acyl-[acyl-carrier protein]:malonyl-[acyl-carrier protein] C-acyltransferase (decarboxylating)
Also called: kasB (gene name); beta-ketoacyl-acyl carrier protein synthase KasB

Reaction
- an ultra-long-chain di-unsaturated acyl-[acyl-carrier protein] + a malonyl-[acyl-carrier protein] = an ultra-long-chain di-unsaturated 3-oxo-fatty acyl-[acyl-carrier protein] + CO2 + a holo-[acyl-carrier protein]

Reactions in KEGG
- Ultra-long-chain di-unsaturated acyl-[acyl-carrier protein] + Malonyl-[acyl-carrier protein] <=> Ultra-long-chain di-unsaturated 3-oxo-fatty acyl-[acyl-carrier protein] + CO2 + Acyl-carrier protein (R13270)

Substrates
- ultra-long-chain di-unsaturated acyl-[acyl-carrier protein]; malonyl-[acyl-carrier protein]

Products
- ultra-long-chain di-unsaturated 3-oxo-fatty acyl-[acyl-carrier protein]; CO2; holo-[acyl-carrier protein]

Pathways
- Mycolic acid biosynthesis (map00074)
- Metabolic pathways (map01100)
- Biosynthesis of secondary metabolites (map01110)

Comment
- The enzyme is part of the fatty acid synthase (FAS) II system of mycobacteria, which extends modified products of the FAS I system, eventually forming meromycolic acids that are incorporated into mycolic acids. Meromycolic acids consist of a long chain, typically 50-60 carbons, which is functionalized by different groups.Two 3-oxoacyl-(acyl carrier protein) synthases function within the FAS II system, encoded by the kasA and kasB genes. The two enzymes share some sequence identity but function independently on separate sets of substrates. KasB differs from KasA (EC 2.3.1.293, meromycolic acid 3-oxoacyl-(acyl carrier protein) synthase I), by preferring longer substrates (closer to the upper limit), which also contain two double bonds.

Orthologs
- meromycolic acid 3-oxoacyl-[acyl-carrier protein] synthase II (kasB, K27070)

History
- EC 2.3.1.294 created 2019

References
- Schaeffer ML et al. Purification and biochemical characterization of the Mycobacterium tuberculosis beta-ketoacyl-acyl carrier protein synthases KasA and KasB. J Biol Chem 276:47029-37 (2001) PMID:11600501
- Gao LY et al. Requirement for kasB in Mycobacterium mycolic acid biosynthesis, cell wall impermeability and intracellular survival: implications for therapy. Mol Microbiol 49:1547-63 (2003) PMID:12950920
- Molle V et al. The condensing activities of the Mycobacterium tuberculosis type II fatty acid synthase are differentially regulated by phosphorylation. J Biol Chem 281:30094-103 (2006) PMID:16873379
- Bhatt A et al. Deletion of kasB in Mycobacterium tuberculosis causes loss of acid-fastness and subclinical latent tuberculosis in immunocompetent mice. Proc Natl Acad Sci U S A 104:5157-62 (2007) PMID:17360388
- Yamada H et al. Non-acid-fastness in Mycobacterium tuberculosis DeltakasB mutant correlates with  the cell envelope electron density. Tuberculosis (Edinb) 92:351-7 (2012) PMID:22516756
- Vilcheze C et al. Phosphorylation of KasB regulates virulence and acid-fastness in Mycobacterium tuberculosis. PLoS Pathog 10:e1004115 (2014) PMID:24809459
